Compound: Lolitrem E
KEGG compound C20550

## Properties
  Formula: C42H57NO7
  Exact mass: 687.4135
  Mol weight: 687.90

## Reactions
  Lolitrem E + NADPH + Oxygen + H+ <=> Lolitrem B + NADP+ + 2 H2O (R10368, EC 1.14.21.-)
  Lolitriol + Dimethylallyl diphosphate <=> Lolitrem E + Diphosphate (R10370, EC 2.5.1.-)
  20,21-Diprenylterpendole J + 3 Oxygen + 3 NADPH + 3 H+ <=> Lolitrem E + 3 NADP+ + 4 H2O (R10692, EC 1.14.13.-)

## Pathways
  Indole diterpene alkaloid biosynthesis (map00403)
  Biosynthesis of secondary metabolites (map01110)

## Classification
  Secondary metabolites in pathway maps [br08011.html] > Biosynthetic pathways and modules of secondary metabolites

## Cross-references
  PubChem: 172232289
  ChEBI: 205504
